Aromatic Compounds Degradation, Toluene Pathway in Pseudomonas putida KT2440
Subsystem of iJN1463, a genome-scale metabolic model of Pseudomonas putida KT2440. It holds 30 reactions and 17 genes.

1. Catechol 2 3 dioxygenase (CAT23DOX), EC 1.13.11.2
   Catechol + O2 -> 2-Hydroxymuconate semialdehyde  (cytosol)
   Genes: pWW0_097

2. 2 Hydroxymuconate semialdehyde (HMSD), EC 1.2.1.85
   2-Hydroxymuconate semialdehyde + H2O + NAD+ -> 2-Hydroxymuconate + 3 H+ + NADH  (cytosol)
   Genes: pWW0_096

3. 4 oxalocrotonate tautomerase (4OT), EC 5.3.2.6
   2-Hydroxymuconate <-> 4-oxalocrotonate  (cytosol)
   Genes: pWW0_090 or PP_2504

4. 4 oxalocrotonate decarboxylase (4OD)
   H+ + 4-oxalocrotonate -> CO2 + 2-Oxopent-4-enoate  (cytosol)
   Genes: pWW0_091

5. 2-oxopent-4-enoate hydratase (OP4ENH), EC 4.2.1.80
   H2O + 2-Oxopent-4-enoate -> 4-Hydroxy-2-oxopentanoate  (cytosol)
   Genes: pWW0_094

6. 4-hydroxy-2-oxopentanoate aldolase (HOPNTAL), EC 4.1.3.39, 4.1.2.n4
   4-Hydroxy-2-oxopentanoate -> Acetaldehyde + Pyruvate  (cytosol)
   Genes: pWW0_092

7. Acetaldehyde dehydrogenase (acetylating) (ACALD), EC 1.2.1.10
   Acetaldehyde + CoA + NAD+ <-> Acetyl-CoA + H+ + NADH  (cytosol)
   Genes: pWW0_093

8. 2 hydroxymuconic semi aldehyde (HMSH), EC 3.7.1.9
   2-Hydroxymuconate semialdehyde + H2O -> Formate + 2 H+ + 2-Oxopent-4-enoate  (cytosol)
   Genes: pWW0_095

9. Toluene monooxygenase  pWW0 (MXMO), EC 1.14.13.-
   H+ + M-Xylene + NADH + O2 -> 3-methylbenzyl alcohol + H2O + NAD+  (cytosol)
   Genes: pWW0_129 and pWW0_130

10. Benzyl alcohol dehydrogenase (3MBZALDH), EC 1.1.1.90, 1.1.1.21
   3-methylbenzyl alcohol + NAD+ -> 3-Methylbenzaldehyde + H+ + NADH  (cytosol)
   Genes: pWW0_128

11. Benzaldehyde dehydrogenase (3MBZDH), EC 1.2.1.3, 1.2.1.28, 1.2.1.7
   3-Methylbenzaldehyde + H2O + NAD+ -> 2 H+ + M-toluate + NADH  (cytosol)
   Genes: pWW0_131

12. Benzoate 1 2 dioxygenase (MTOLDOX), EC 1.14.12.10, 1.14.12.-
   H+ + M-toluate + NADH + O2 -> 1,2-Dihydroxy-3-methylcyclohexa-3,5-dienecarboxylate + NAD+  (cytosol)
   Genes: pWW0_102 and pWW0_101 and pWW0_100

13. 1 2 dihydrodihydroxybenzoate dehydrogenase (DH3MCHCDH), EC 1.3.1.-
   1,2-Dihydroxy-3-methylcyclohexa-3,5-dienecarboxylate + NAD+ -> 3-Methylcatechol + CO2 + NADH  (cytosol)
   Genes: pWW0_099

14. Catechol 2 3 dioxygenase  m xylene (3MCAT23DOX), EC 1.13.11.-, 1.13.11.39, 1.13.11.2
   3-Methylcatechol + O2 -> 2-Hydroxy-6-keto-2,4-heptadienoate + H+  (cytosol)
   Genes: pWW0_097

15. 2 hydroxymuconic semi aldehyde  m xylene (HMSH3), EC 3.7.1.-
   2-Hydroxy-6-keto-2,4-heptadienoate + H2O -> Acetate + H+ + 2-Oxopent-4-enoate  (cytosol)
   Genes: pWW0_095

16. Toluene monooxygenase  pWW0 (PXMO), EC 1.14.13.-
   H+ + NADH + O2 + P-methyltoluene -> 4-methylbenzyl alcohol + H2O + NAD+  (cytosol)
   Genes: pWW0_129 and pWW0_130

17. Benzyl alcohol dehydrogenase (4MBZALDH), EC 1.1.1.90, 1.1.1.21
   4-methylbenzyl alcohol + NAD+ -> P-methylbenzaldehyde + H+ + NADH  (cytosol)
   Genes: pWW0_128

18. Benzaldehyde dehydrogenase (4MBZDH), EC 1.2.1.3, 1.2.1.28, 1.2.1.7
   P-methylbenzaldehyde + H2O + NAD+ -> 2 H+ + NADH + P-toluate  (cytosol)
   Genes: pWW0_131

19. Benzoate 1 2 dioxygenase (PTOLDOX), EC 1.14.12.10, 1.14.12.-
   H+ + NADH + O2 + P-toluate -> Cis-1,2-Dihydroxy-4-methylcyclohexa-3,5-diene-1-carboxylate + NAD+  (cytosol)
   Genes: pWW0_102 and pWW0_101 and pWW0_100

20. 1 2 dihydrodihydroxybenzoate dehydrogenase (DH4MCHCDH), EC 1.3.1.67
   Cis-1,2-Dihydroxy-4-methylcyclohexa-3,5-diene-1-carboxylate + NAD+ -> 4-Methylcatechol + CO2 + NADH  (cytosol)
   Genes: pWW0_099

21. Catechol 2 3 dioxygenase (4MCAT23DOX), EC 1.13.11.2
   4-Methylcatechol + O2 -> H+ + 2-Hydroxy-5-methyl-cis,cis-muconic semialdehyde  (cytosol)
   Genes: pWW0_097

22. 2 Hydroxymuconate semialdehyde (HMSD2), EC 1.2.1.32, 1.2.1.85
   H2O + 2-Hydroxy-5-methyl-cis,cis-muconic semialdehyde + NAD+ -> 2 H+ + 2-Hydroxy-5-methyl-cis,cis-muconate + NADH  (cytosol)
   Genes: pWW0_096

23. 4 oxalocrotonate tautomerase  pXylene (4OT2), EC 5.3.2.6
   2-Hydroxy-5-methyl-cis,cis-muconate <-> 2-oxo-5-methyl-cis-muconate  (cytosol)
   Genes: pWW0_090 or PP_2504

24. 4 oxalocrotonate decarboxylase p xylene (4OD2), EC 4.1.1.77
   2-oxo-5-methyl-cis-muconate + H+ -> 2-Hydroxy-cis-hex-2,4-dienoate + CO2  (cytosol)
   Genes: pWW0_091

25. 2 oxopent 4 enoate hydratase p xylene (OP4ENH2), EC 4.2.1.80, 4.2.1.132
   2-Hydroxy-cis-hex-2,4-dienoate + H2O -> 4-Hydroxy-2-oxohexanoic acid  (cytosol)
   Genes: pWW0_094

26. 4-hydroxy-2-oxopentanoate aldolase(p-xylene) (HOPNTAL2), EC 4.1.3.39, 4.1.3.43, 4.1.2.n4
   4-Hydroxy-2-oxohexanoic acid -> Propanal + Pyruvate  (cytosol)
   Genes: pWW0_092

27. 2 hydroxymuconic semi aldehyde  p xylene (HMSH2), EC 3.7.1.9
   H2O + 2-Hydroxy-5-methyl-cis,cis-muconic semialdehyde -> 2-Hydroxy-cis-hex-2,4-dienoate + Formate + H+  (cytosol)
   Genes: pWW0_095

28. Toluene monooxygenase  pWW0 (XMO), EC 1.14.13, 1.14.13.
   H+ + NADH + O2 + Toluene -> Benzyl alcohol + H2O + NAD+  (cytosol)
   Genes: pWW0_129 and pWW0_130

29. Benzyl alcohol dehydrogenase (BZALDH), EC 1.1.1.90, 1.1.1.21, 1.1.1.1
   Benzyl alcohol + NAD+ -> Benzaldehyde + H+ + NADH  (cytosol)
   Genes: pWW0_128

30. Benzaldehyde dehydrogenase (BZDH), EC 1.2.1.29, 1.2.1.28
   Benzaldehyde + H2O + NAD+ -> Benzoate + 2 H+ + NADH  (cytosol)
   Genes: pWW0_131

Genes: pWW0_131, pWW0_097, pWW0_099, pWW0_096, pWW0_095, pWW0_092, pWW0_102, pWW0_101, pWW0_100, pWW0_129, pWW0_130, pWW0_094, pWW0_091, pWW0_090, PP_2504, pWW0_093, pWW0_128